HEYL: innate immunity interactions
Curated in InnateDB. Organism: Homo sapiens.

APP physically associates with HEYL (physical association). protein array, PMID 21832049